Tamoxifen
Gallus gallus, Comparative Toxicogenomics Database, MeSH D013629

Tamoxifen results in increased stability of mRNA:
- APOV1 (PMID 26452509)

Tamoxifen binds to protein:
- ESR1 (PMID 11162928)

Interactions in context:
- Tamoxifen inhibits the reaction [Estradiol results in increased expression of APOV1 mRNA] (PMID 26452509)
- Tamoxifen inhibits the reaction [Estradiol results in increased expression of APOV1 protein] (PMID 26452509)
- Tamoxifen results in increased stability of and results in increased expression of APOV1 mRNA (PMID 9260869)
- Tamoxifen binds to and results in decreased activity of ESR1 protein (PMID 33049310)
- Tamoxifen inhibits the reaction [Chlordecone results in increased expression of LTF] (PMID 78523)
- Tamoxifen inhibits the reaction [daidzein results in increased expression of VTG2 mRNA] (PMID 20043933)
- Tamoxifen inhibits the reaction [Estradiol results in increased expression of VTG2 mRNA] (PMID 26452509)
- Tamoxifen inhibits the reaction [Estradiol results in increased expression of VTG2 protein] (PMID 26452509)
- Tamoxifen inhibits the reaction [moxestrol results in increased expression of VTG2 mRNA] (PMID 14551996)
